In GC, KAT2A mediates PKM2 succinylation to inhibit its activity, while CPT1A catalyzes LDHA succinylation, jointly promoting glycolysis and tumor progression
Post-translational modifications at the crossroads of cancer metabolism and immune regulation: therapeutic opportunities and challenges. Jiahua Liu, et al. Int J Surg. 2026 Jan;112(1). PMC12825722, F5

In GC, KAT2A mediates PKM2 succinylation to inhibit its activity, while CPT1A catalyzes LDHA succinylation, jointly promoting glycolysis and tumor progression. In lung cancer, p300 mediates PGK1 succinylation to enhance glucose metabolism. In CRC, SIRT5 promotes mitochondrial respiration by desamidating ME2. In terms of immune regulation, CPT1A mediates PD-L1 amidation and promotes its degradation via the endosome-lysosome pathway, thereby enhancing T cell antitumor activity

Candidate Homo sapiens genes, from OCR of the figure and alias matching: KAT2A, SIRT5, CPT1A, PGK1, ME2, LDHA
